Operon: ydcG to pamR operon
Species: Bacillus subtilis 168
Database: SubtiWiki

Genes in order:
1. ydcG (BSU_04760): unknown
2. pamR (BSU_04770): MarR/DUF24 family transcription factor

Repressed by: pamR
Sigma factor: sigA
